EC 3.1.3.2: acid phosphatase (BRENDA) (part 1 of 16)
KEGG pathways: Aminobenzoate degradation; Biosynthesis of secondary metabolites; Fructose and mannose metabolism; Galactose metabolism; Glycerolipid metabolism; Glycerophospholipid metabolism; Glycine, serine and threonine metabolism; Glycolysis / Gluconeogenesis; Glyoxylate and dicarboxylate metabolism; Histidine metabolism; Inositol phosphate metabolism; Methane metabolism; Microbial metabolism in diverse environments; Nicotinate and nicotinamide metabolism; Purine metabolism; Pyrimidine metabolism; Pyruvate metabolism; Riboflavin metabolism; Starch and sucrose metabolism; Streptomycin biosynthesis; Thiamine metabolism; Vitamin B6 metabolism
MetaCyc pathways: (aminomethyl)phosphonate degradation; 1,3-propanediol biosynthesis (engineered); 2-deoxy-D-glucose 6-phosphate degradation; ATP biosynthesis; D-myo-inositol (1,4,5)-trisphosphate degradation; L-histidine biosynthesis; L-serine biosynthesis I; L-serine biosynthesis II; NAD salvage (plants); NAD salvage pathway III (to nicotinamide riboside); NAD(P)/NADPH interconversion; UTP and CTP dephosphorylation I; UTP and CTP dephosphorylation II; adenosine nucleotides degradation I; adenosine nucleotides degradation II; choline biosynthesis I; ginkgotoxin biosynthesis; gluconeogenesis III; glucose and glucose-1-phosphate degradation; glyphosate degradation III; guanosine nucleotides degradation I; guanosine nucleotides degradation II; guanosine nucleotides degradation III; mannitol biosynthesis; mannitol cycle; myo-inositol biosynthesis; phosphate acquisition; photorespiration I; photorespiration II; photorespiration III; phytate degradation I; pyridoxal 5'-phosphate salvage II (plants); pyrimidine deoxyribonucleotides biosynthesis from CTP; pyrimidine deoxyribonucleotides de novo biosynthesis I; pyrimidine deoxyribonucleotides de novo biosynthesis III; pyrimidine deoxyribonucleotides de novo biosynthesis IV; thiamine diphosphate biosynthesis III (Staphylococcus); thiamine diphosphate biosynthesis IV (eukaryotes); thiamine diphosphate salvage IV (yeast); tunicamycin biosynthesis
BRENDA pathways: NAD metabolism; acetate fermentation; degradation of aromatic, nitrogen containing compounds; degradation of pentoses; histidine metabolism; myo-inositol biosynthesis; non-pathway related; oxidative phosphorylation; purine metabolism; pyrimidine metabolism; serine metabolism; vitamin B1 metabolism

Protein in Homo sapiens: studied in [Lin 1987, Geier 1989, Hayman 1989, Shirai 1970, Waheed 1985, Ketcham 1985, Gieselmann 1984, Lin 1983, Wang 1976, Wojcieszyn 1979, Saini 1978, Hollander 1971, Belfield 1972, Dipietro 1971, Hayman 1988, Hayman 1994, Kaija 1999, Ostrowski 1994, Dissing 1990, Waheed 2002, Janckila 2002, Miyazaki 2001, Valizadeh 2004, Fagerlund 2006, Funhoff 2005]; studied in [Tanaka 2004, Partanen 2005, Garba 2006, Adams 2007, Kawaguchi 2008, Yamada 2008, de Souza Malaspina 2008, White 2009, Chuang 2010, Sowa 2010]; tartrate-resistant acid phosphatase isoforms 5a and 5b [Janckila 2005]; ACP5 (P13686) [Strater 2005, Flanagan 2006]; ACP3 (P15309) [Vovk 2008, Sharma 2008, Luchter-Wasylewska 2016]
Reaction and mechanism in Homo sapiens: a phosphate monoester + H2O = an alcohol + phosphate (Asn91 and His92 are active site residues which interact with the loop residue Asp146, this interaction and substrate positioning by His92 is important for catalysis, Asn91 ia a ligand to the divalent metal of the mixed-valent di-iron center) [Funhoff 2005]; a phosphate monoester + H2O = an alcohol + phosphate (the dephosphorylation of phosphotyrosine by PAP is a two-step process: the first step involves the transfer of a phosphate group from the substrate to the histidine (His12). A number of quantum models are constructed containing various residues that are thought to play a role in the mechanism. In all these models, the transition state displays an associative character. The transition state is stabilized by three active site arginines (Arg11, Arg15, and Arg79), two of which belong to the conserved motif (RHGXRXP). His12 can act as a nucleophile. The enzyme is further characterized by a His257-Asp258 motif. Asp258 acts as a proton donor which becomes protonated when the substrate enters the binding pocket. The transfer of a proton from Asp258 to the leaving group is possibly mediated by a water molecule in the active site. The importance of His257 in lowering the energy barrier for the nucleophilic attack is shown) [Sharma 2008]
Natural substrates and products in Homo sapiens: the enzyme may regulate the growth rate of prostate epithelial cells by regulating the growth factor receptor tyrosine protein kinase activity [Lin 1987]; isoenzyme 5a is an osteoclast product that reflects bone resorption rate and is frequently increased in disease of increased bone turnover. Isoform 5a is often increased in rheumatoid arthritis sera and may be a product of inflammatory macrophages [Janckila 2002]; lysophosphatidic acid + H2O -> monoacylglycerol + phosphate (in seminal plasma mainly 16:0- or 18:0-lysophosphatidic acid) [Tanaka 2004]; isozyme 5a enzyme level is increased in patients with rheumatoid arthritis [Janckila 2005]; phospho-L-tyrosine + H2O -> L-tyrosine + phosphate [Partanen 2005]; phosphorylated-ErbB-2 + H2O -> ? (cPAcP interacts with and dephosphorylates ErbB-2 primarily at Tyr1221/2 and hence blocks downstream signaling, leading to reduced cell growth) [Chuang 2010]
Substrates and products in Homo sapiens: 1-naphthyl phosphate + H2O -> 1-naphthol + phosphate (most rapidly hydrolyzed) [Lin 1987]; phosphotyrosylprotein phosphatase and prostatic acid phosphatase are the same enzyme [Lin 1987]; p-nitrophenyl phosphate + H2O -> p-nitrophenol + phosphate [Lin 1987, Hayman 1989, Gieselmann 1984, Lin 1983, Wang 1976, Wojcieszyn 1979, Saini 1978, Hollander 1971, Belfield 1972, Ostrowski 1994, Dissing 1990, Adams 2007, Flanagan 2006]; 1-naphthyl phosphate + H2O -> 1-naphthol + phosphate [Hayman 1989, Lin 1983, Wojcieszyn 1979, Saini 1978, Vovk 2008]; 4-methylumbelliferyl phosphate + H2O -> 4-methylumbelliferone + phosphate [Hayman 1989, Hayman 1988]; ADP + H2O -> AMP + phosphate [Hayman 1989]; ATP + H2O -> ADP + phosphate [Hayman 1989]; CDP + H2O -> CMP + phosphate [Hayman 1989]; CTP + H2O -> CDP + phosphate [Hayman 1989]; GDP + H2O -> GMP + phosphate [Hayman 1989]; GTP + H2O -> GDP + phosphate [Hayman 1989]; phenolphthalein diphosphate + H2O -> phenolphthalein monophosphate + phosphate [Hayman 1989]; phenyl phosphate + H2O -> phenol + phosphate [Hayman 1989, Hollander 1971]; phosphoenolpyruvate + H2O -> pyruvate + phosphate [Hayman 1989]; phosphopyruvate + H2O -> pyruvate + phosphate [Hayman 1989]; TDP + H2O -> TMP + phosphate [Hayman 1989]; TTP + H2O -> TDP + phosphate [Hayman 1989]; UDP + H2O -> UDP + phosphate [Hayman 1989]; UTP + 2 H2O -> UMP + 2 phosphate [Hayman 1989]; 2-glycerophosphate + H2O -> glycerol + phosphate [Shirai 1970, Lin 1983, Wojcieszyn 1979, Saini 1978, Hollander 1971]; 1-naphthyl phosphate + H2O -> 1-naphthol + phosphate (71% of the activity with p-nitrophenyl phosphate) [Ketcham 1985]; ADP + H2O -> AMP + phosphate (92% of the activity with p-nitrophenyl phosphate) [Ketcham 1985]; AMP + H2O -> adenosine + phosphate (4% of the activity with p-nitrophenyl phosphate) [Ketcham 1985]; ATP + H2O -> ADP + phosphate (49% of the activity with p-nitrophenyl phosphate) [Ketcham 1985]; D-fructose 6-phosphate + H2O -> D-fructose + phosphate (4% of the activity with p-nitrophenyl phosphate) [Ketcham 1985]; diphosphate + H2O -> 2 phosphate (24% of the activity with p-nitrophenyl phosphate) [Ketcham 1985]; Glucose 6-phosphate + H2O -> Glucose + phosphate (3% of the activity with p-nitrophenyl phosphate) [Ketcham 1985]; AMP + H2O -> adenosine + phosphate [Gieselmann 1984, Wojcieszyn 1979]; ATP + H2O -> ADP + phosphate (no activity) [Gieselmann 1984]; diphosphate + H2O -> 2 phosphate (no activity) [Gieselmann 1984]; Glucose 6-phosphate + H2O -> Glucose + phosphate [Gieselmann 1984, Saini 1978]
Substrates and products in Homo sapiens: NADP+ + H2O -> NAD+ + phosphate (no activity) [Gieselmann 1984]; UTP + 2 H2O -> UMP + 2 phosphate (no activity) [Gieselmann 1984]; GMP + H2O -> guanosine + phosphate [Lin 1983]; phosphocholine + H2O -> choline + phosphate [Lin 1983, Wojcieszyn 1979]; thymolphthalein monophosphate + H2O -> thymolphthalein + phosphate [Lin 1983, Wojcieszyn 1979]; glucose 1-phosphate + H2O -> glucose + phosphate [Saini 1978, Hollander 1971]; 3'-AMP + H2O -> adenosine + phosphate [Belfield 1972]; o-carboxyphenyl phosphoric acid + H2O -> o-carboxyphenol + phosphate [Belfield 1972]; 4-nitrophenyl phosphate -> 4-nitrophenol + phosphate [Janckila 2002]; 4-nitrophenyl phosphate + H2O -> 4-nitrophenol + phosphate [Miyazaki 2001, Valizadeh 2004, Fagerlund 2006, Funhoff 2005, Kawaguchi 2008, de Souza Malaspina 2008]; phospho-L-tyrosine + H2O -> L-tyrosine + phosphate [Valizadeh 2004]; the enzyme also shows ROS-generating activity [Fagerlund 2006]; lysophosphatidic acid + H2O -> monoacylglycerol + phosphate [Tanaka 2004]; the prostatic enzyme is non-specific [Tanaka 2004]; 2-umbelliferyl phosphate + H2O -> 2-umbelliferol + phosphate [Flanagan 2006]; diphosphate + H2O -> 2 phosphate [Flanagan 2006]; O-phospho-L-tyrosine + H2O -> phosphate + L-tyrosine [Vovk 2008]; 3'-AMP + H2O -> adenosine + phosphate (most efficient substrate) [Luchter-Wasylewska 2016]; 5'-AMP + H2O -> adenosine + phosphate (least efficient substrate) [Luchter-Wasylewska 2016]; 5'-GMP + H2O -> guanosine + phosphate [Luchter-Wasylewska 2016]; 5'-IMP + H2O -> inosine + phosphate [Luchter-Wasylewska 2016]
Metals and ions in Homo sapiens: Fe2+ (enzyme contains 4.8 mol Fe2+/3+ per mol of enzyme) [Hayman 1989]; Mg2+ (activates, enzyme contains 1.7 mol of Mg2+ per mol of enzyme) [Hayman 1989]; Mn2+ (enzyme contains 0.3 mol of Mn2+ per mol of enzyme) [Hayman 1989]; Iron (2.2 atoms iron per molecule of protein) [Ketcham 1985]; Iron (the enzyme contains 4.4 mol of Fe2+/Fe3+ per mol of enzyme) [Hayman 1988]; Mg2+ (enzyme contains 1.8 mol of Mg2+ per mol of enzyme) [Hayman 1988]; Mn2+ (enzyme contains 0.3 mol Mn2+ per mol of enzyme) [Hayman 1988]; Iron (contains 2 atoms of iron per molecule) [Hayman 1994]; Fe2+ (enhances activity) [Miyazaki 2001]; Iron (required) [Valizadeh 2004]; Fe2+ (Asn91 ia a ligand to the divalent metal of the mixed-valent di-iron center) [Funhoff 2005]; Fe3+ (the enzyme possesses a mixed-valent di-iron center) [Funhoff 2005]; Iron (the 22 iron ions bound at the active site are Fe2+ in the active enzyme state, and Fe3+ in the inactive state influencing the conformation of the repression loop, binding and structure overview) [Strater 2005]
Activators (+) in Homo sapiens: citrate (slight activation) [Hollander 1971]; 6-ethylmercaptopurine (stimulates hydrolysis of p-nitrophenyl phosphate) [Dipietro 1971]; 2-mercaptoethanol (activates, enhancement of the enzyme activity by reducing agents might be expressed via the reduction of Fe2+ at the metal center) [Miyazaki 2001]; ascorbic acid (activates, enhancement of the enzyme activity by reducing agents might be expressed via the reduction of Fe2+ at the metal center) [Miyazaki 2001]; dithiothreitol (activates, enhancement of the enzyme activity by reducing agents might be expressed via the reduction of Fe2+ at the metal center) [Miyazaki 2001]; 2-mercaptoethanol (2fold activation of kcat, 14fold activition combined with trypsin cleavage) [Fagerlund 2006]; L-ascorbic acid (3fold activation of kcat) [Fagerlund 2006]; Trypsin (2fold activation of kcat by trypsin cleavage, 14fold activition combined with 2-mercaptoethanol addition) [Fagerlund 2006]
Inhibitors (-) in Homo sapiens: Tartrate [Lin 1987, Gieselmann 1984, Lin 1983, Wang 1976, Wojcieszyn 1979, Saini 1978]; 2-mercaptoethanol [Hayman 1989]; ascorbate [Hayman 1989]; Cupric sulfate [Hayman 1989]; EDTA [Hayman 1989, Saini 1978, Hayman 1988]; F- (NaF) [Hayman 1989]; Ferrous ammonium sulfate [Hayman 1989]; molybdate [Hayman 1989, Ketcham 1985, Hollander 1971, Hayman 1988]; Sodium chloroaurate [Hayman 1989]; Sodium dithionite [Hayman 1989]; Tartrate (tartrate has no effect) [Hayman 1989, Hayman 1988, Kaija 1999]; Zn2+ [Hayman 1989]; AlCl3 [Shirai 1970]; Cu2+ (slight) [Shirai 1970]; arsenate [Ketcham 1985, Hollander 1971]; Dithionite [Ketcham 1985]; F- [Ketcham 1985, Lin 1983, Wang 1976, Wojcieszyn 1979, Hollander 1971]; Fe2+ (FeCl2) [Ketcham 1985]; H2O2 [Ketcham 1985]; iodoacetamide [Ketcham 1985]; iodoacetate [Ketcham 1985]; p-mercuribenzoate [Ketcham 1985, Hollander 1971]; phosphate [Ketcham 1985, Gieselmann 1984, Wojcieszyn 1979, Hollander 1971]; Ca2+ (isoenzyme PAP-II is inhibited, isoenzyme PAP-I is not inhibited) [Lin 1983]; Fe2+ (isoenzyme PAP-II is inhibited, isoenzyme PAP-I is not inhibited) [Lin 1983]; La3+ (isoenzyme PAP-II is inhibited, isoenzyme PAP-I is not inhibited) [Lin 1983]; Fe2+ [Wojcieszyn 1979, Hollander 1971]; Mg2+ [Wojcieszyn 1979, Hollander 1971]; Benzylarsonic acid [Saini 1978]; Benzylphosphonic acid [Saini 1978]; 2-hydroyxy-5-nitrobenzyl bromide [Hollander 1971]; Bromosuccinimide [Hollander 1971]; Cu2+ [Hollander 1971, Hayman 1988]; cyanide [Hollander 1971]; diisopropyl flurophosphate [Hollander 1971]; ICl [Hollander 1971]; oxalate [Hollander 1971]; Tartrate (inhibition of enzyme from prostate, no inhibition of enzyme from erythrocytes) [Hollander 1971]; taurocholate [Hollander 1971]; salicylate (competitive inhibition of hydrolysis of p-nitrophenyl phosphate, no effect on hydrolysis of 3'-AMP) [Belfield 1972]; Glutaraldehyde [Dipietro 1971]; Ni2+ [Dipietro 1971]; Pb2+ (1 mM, complete inhibition of hydrolysis of p-nitrophenyl phosphate) [Dipietro 1971]; Au3+ [Hayman 1988]; Hg2+ [Hayman 1988]; 1,2-dimethyl-3-hydroxypyrid-4-one [Hayman 1994]; 2,2'-dipyridyl [Hayman 1994]; dithiothreitol [Hayman 1994]; plasmin (plasmin or serine protease inhibitors are able to protect against the inactivation of the prostatic acid phosphatase) [Waheed 2002]; Fe3+ [Miyazaki 2001]; 4'-O-(2-fluoromalonyl)-L-tyrosine-containing peptides (inhibitory potency, overview) [Valizadeh 2004]; 4'-O-(2-malonyl)-L-tyrosine-containing peptides (inhibitory potency, overview) [Valizadeh 2004]
Inhibitors (-) in Homo sapiens: inhibitor-enzyme interaction [Valizadeh 2004]; phospho-L-tyrosine peptide analogues (inhibitory potency of several Fmoc-O,O-tert-butyl phospho-L-tyrosine analogue peptides, overview) [Valizadeh 2004]; the enzyme is tartrate-resistant [Fagerlund 2006, Janckila 2005]; DL-tartrate [Tanaka 2004]; no or poor inhibition by EDTA, L-phenylalanine, homoarginine, and L-leucine [Tanaka 2004]; vanadate [Tanaka 2004]; the repression loop involved in iron binding has an inhibitory function [Strater 2005]; the lymphocytic enzyme is fluoride-resistant, the osteoclast enzyme is tartrate-resistant [Partanen 2005]; vanadate (lymphocytic enzyme) [Partanen 2005]; (1R)-1-phenyl-N-[(S)-phenyl(phosphono)methyl]ethanaminium chloride [Vovk 2008]; (1R)-N-[(S)-(4-methoxyphenyl)(phosphono)methyl]-1-phenylethanaminium chloride [Vovk 2008]; (1S)-1-phenyl-N-[(R)-phenyl(phosphono)methyl]ethanaminium chloride [Vovk 2008]; (1S)-N-[(R)-(4-methoxyphenyl)(phosphono)methyl]-1-phenylethanaminium chloride [Vovk 2008]; (R)-N-benzyl(phenyl)phosphonomethanaminium chloride [Vovk 2008]; (S)-N-benzyl(phenyl)phosphonomethanaminium chloride [Vovk 2008]
IC50 in Homo sapiens: 0.000005 mM for (R)-N-benzyl(phenyl)phosphonomethanaminium chloride (determined by O-phosphotyrosine enzyme assay) [Vovk 2008]; 0.000018 mM for (1S)-N-[(R)-(4-methoxyphenyl)(phosphono)methyl]-1-phenylethanaminium chloride (determined by O-phosphotyrosine enzyme assay) [Vovk 2008]; 0.000026 mM for (1S)-1-phenyl-N-[(R)-phenyl(phosphono)methyl]ethanaminium chloride (determined by O-phosphotyrosine enzyme assay) [Vovk 2008]; 0.000198 mM for (S)-N-benzyl(phenyl)phosphonomethanaminium chloride (determined by O-phosphotyrosine enzyme assay) [Vovk 2008]; 0.00107 mM for (1R)-N-[(S)-(4-methoxyphenyl)(phosphono)methyl]-1-phenylethanaminium chloride (determined by O-phosphotyrosine enzyme assay) [Vovk 2008]; 0.00121 mM for (1R)-1-phenyl-N-[(S)-phenyl(phosphono)methyl]ethanaminium chloride (determined by O-phosphotyrosine enzyme assay) [Vovk 2008]
KM in Homo sapiens: 0.26 mM for GTP [Hayman 1989]; 0.265 mM for ATP [Hayman 1989]; 0.276 mM for Phenolphthalein diphosphate [Hayman 1989]; 0.284 mM for 4-methylumbelliferyl phosphate [Hayman 1989]; 0.299 mM for TTP [Hayman 1989]; 0.333 mM for ADP [Hayman 1989]; 0.339 mM for phosphoenolpyruvate [Hayman 1989]; 0.348 mM for GDP [Hayman 1989]; 0.377 mM for CTP [Hayman 1989]; 0.476 mM for TDP [Hayman 1989]; 0.606 mM for CDP [Hayman 1989]; 0.606 mM for Phenyl phosphate [Hayman 1989]; 0.615 mM for UDP [Hayman 1989]; 0.714 mM for UTP [Hayman 1989]; 0.909 mM for Alpha-naphthyl phosphate [Hayman 1989]; 1 mM for p-nitrophenyl phosphate [Hayman 1989]; 0.2 mM for p-nitrophenyl phosphate [Gieselmann 1984]; 0.092 mM for Alpha-naphthyl phosphate (isoenzyme PAP-I) [Lin 1983]; 0.13 mM for Alpha-naphthyl phosphate (isoenzyme PAP-II) [Lin 1983]; 0.47 mM for p-nitrophenyl phosphate (isoenzyme PAP-I) [Lin 1983]; 0.53 mM for thymolphthalein monophosphate (isoenzyme PAP-I) [Lin 1983]; 0.54 mM for p-nitrophenyl phosphate (isoenzyme PAP-II) [Lin 1983]; 1.1 mM for thymolphthalein monophosphate (isoenzyme PAP-II) [Lin 1983]; 1.5 mM for GMP (isoenzyme PAP-II) [Lin 1983]; 2.9 mM for 2-glycerophosphate (isoenzyme PAP-II) [Lin 1983]; 3.3 mM for GMP (isoenzyme PAP-I) [Lin 1983]; 4 mM for phosphorylcholine (isoenzyme PAP-I) [Lin 1983]; 10 mM for 2-glycerophosphate (isoenzyme PAP-I) [Lin 1983]; 10 mM for phosphorylcholine (isoenzyme PAP-II) [Lin 1983]; 0.09 mM for p-nitrophenyl phosphate [Wang 1976]; 0.1 mM for Alpha-naphthyl phosphate (urinary enzyme and prostatic enzyme) [Wojcieszyn 1979]; 0.36 mM for p-nitrophenyl phosphate (prostatic enzyme) [Wojcieszyn 1979]; 0.52 mM for p-nitrophenyl phosphate (urinary enzyme) [Wojcieszyn 1979]; 1 mM for AMP (urinary enzyme) [Wojcieszyn 1979]; 2 mM for AMP (prostatic enzyme) [Wojcieszyn 1979]; 3.3 mM for phosphorylcholine (prostatic enzyme) [Wojcieszyn 1979]; 3.3 mM for thymolphthalein monophosphate (urinary enzyme) [Wojcieszyn 1979]; 4.6 mM for phosphoryl choline (urinary enzyme) [Wojcieszyn 1979]; 5 mM for thymolphthalein monophosphate (prostatic enzyme) [Wojcieszyn 1979]; 45.3 mM for 2-glycerophosphate (prostatic enzyme) [Wojcieszyn 1979]; 66.7 mM for 2-glycerophosphate (urinary enzyme) [Wojcieszyn 1979]; pH-dependence of Km-value for p-nitrophenyl phosphate [Saini 1978]; 0.07 mM for p-nitrophenyl phosphate (dimethyl glutarate buffer, pH 4.7) [Saini 1978]; 0.091 mM for 3'-AMP [Belfield 1972]; 0.1 mM for p-nitrophenyl phosphate [Belfield 1972]; 0.195 mM for o-carboxyphenyl phosphoric acid [Belfield 1972]
KM in Homo sapiens: pH-dependence of Km [Dissing 1990]; 1.9 mM for 4-nitrophenyl phosphate (recombinant extracellular enzyme, isoenzyme 5a) [Janckila 2002]; 13.9 mM for 4-nitrophenyl phosphate (recombinant intracellular enzyme, isoenzyme 5b) [Janckila 2002]; kinetics [Valizadeh 2004]; 2.3 mM for 4-nitrophenyl phosphate (pH 6.2-6.4, 37°C, recombinant enzyme, in presence of L-ascorbate) [Fagerlund 2006]; 2.6 mM for 4-nitrophenyl phosphate (pH 6.2-6.4, 37°C, trypsin-cleaved recombinant enzyme, in presence of L-ascorbate) [Fagerlund 2006]; 4.7 mM for 4-nitrophenyl phosphate (pH 6.2-6.4, 37°C, trypsin-cleaved recombinant enzyme) [Fagerlund 2006]; 5.6 mM for 4-nitrophenyl phosphate (pH 5.4-5.6, 37°C, recombinant enzyme) [Fagerlund 2006]; 8.7 mM for 4-nitrophenyl phosphate (pH 6.2-6.4, 37°C, trypsin-cleaved recombinant enzyme, in presence of 2-mercaptoethanol) [Fagerlund 2006]; 11.6 mM for 4-nitrophenyl phosphate (pH 5.4-5.6, 37°C, recombinant enzyme, in presence of 2-mercaptoethanol) [Fagerlund 2006]; kinetics of recombinant wild-type and mutant enzymes [Funhoff 2005]; 2-3 mM for 4-nitrophenyl phosphate (pH 4.4, recombinant mutant H92N) [Funhoff 2005]; 4.5 mM for 4-nitrophenyl phosphate (pH 5.5, recombinant wild-type enzyme) [Funhoff 2005]; 35 mM for 4-nitrophenyl phosphate (pH 3.8, recombinant mutant H92A) [Funhoff 2005]; 0.14 mM for 1-naphthyl phosphate [Vovk 2008]; 1.95 mM for O-phospho-L-tyrosine [Vovk 2008]
kcat in Homo sapiens: 2 s-1 for phosphoenolpyruvate [Hayman 1989]; 53 s-1 for Alpha-naphthyl phosphate [Hayman 1989]; 58 s-1 for CDP [Hayman 1989]; 62 s-1 for Phenyl phosphate [Hayman 1989]; 69 s-1 for TDP [Hayman 1989]; 73 s-1 for ADP [Hayman 1989]; 79 s-1 for UDP [Hayman 1989]; 86 s-1 for GDP [Hayman 1989]; 93 s-1 for CTP [Hayman 1989]; 107 s-1 for TTP [Hayman 1989]; 109 s-1 for Phenolphthalein diphosphate [Hayman 1989]; 113 s-1 for GTP [Hayman 1989]; 119 s-1 for ATP [Hayman 1989]; 119 s-1 for UTP [Hayman 1989]; 121 s-1 for 4-methylumbelliferyl phosphate [Hayman 1989]; 198 s-1 for p-nitrophenyl phosphate [Hayman 1989]; 14.1 s-1 for 4-nitrophenyl phosphate (pH 5.4-5.6, 37°C, recombinant enzyme) [Fagerlund 2006]; 23.8 s-1 for 4-nitrophenyl phosphate (pH 6.2-6.4, 37°C, trypsin-cleaved recombinant enzyme, in presence of L-ascorbate) [Fagerlund 2006]; 26.4 s-1 for 4-nitrophenyl phosphate (pH 6.2-6.4, 37°C, trypsin-cleaved recombinant enzyme) [Fagerlund 2006]; 30.4 s-1 for 4-nitrophenyl phosphate (pH 5.4-5.6, 37°C, recombinant enzyme, in presence of 2-mercaptoethanol) [Fagerlund 2006]; 38.2 s-1 for 4-nitrophenyl phosphate (pH 6.2-6.4, 37°C, recombinant enzyme, in presence of L-ascorbate) [Fagerlund 2006]; 88.6 s-1 for 4-nitrophenyl phosphate (pH 6.2-6.4, 37°C, trypsin-cleaved recombinant enzyme, in presence of L-ascorbate) [Fagerlund 2006]; 200.4 s-1 for 4-nitrophenyl phosphate (pH 6.2-6.4, 37°C, trypsin-cleaved recombinant enzyme, in presence of 2-mercaptoethanol) [Fagerlund 2006]; pH dependency of kcat of recombinant wild-type and mutant enzymes [Funhoff 2005]; 21 s-1 for 4-nitrophenyl phosphate (pH 3.8, recombinant mutant H92A) [Funhoff 2005]; 240 s-1 for 4-nitrophenyl phosphate (pH 5.5, recombinant wild-type enzyme) [Funhoff 2005]; 760 s-1 for 4-nitrophenyl phosphate (pH 4.4, recombinant mutant H92N) [Funhoff 2005]; 225 s-1 for 5'-AMP (at pH 5.0 and 20°C) [Luchter-Wasylewska 2016]; 244 s-1 for 5'-GMP (at pH 5.0 and 20°C) [Luchter-Wasylewska 2016]; 248 s-1 for 3'-AMP (at pH 5.0 and 20°C) [Luchter-Wasylewska 2016]; 254 s-1 for 5'-IMP (at pH 5.0 and 20°C) [Luchter-Wasylewska 2016]
kcat/KM in Homo sapiens: 292 mM-1 s-1 for 5'-AMP (at pH 5.0 and 20°C) [Luchter-Wasylewska 2016]; 370 mM-1 s-1 for 5'-IMP (at pH 5.0 and 20°C) [Luchter-Wasylewska 2016]; 580 mM-1 s-1 for 5'-GMP (at pH 5.0 and 20°C) [Luchter-Wasylewska 2016]; 775 mM-1 s-1 for 3'-AMP (at pH 5.0 and 20°C) [Luchter-Wasylewska 2016]
Specific activity in Homo sapiens: 387 µmol/min/mg [Hayman 1989]; 236 µmol/min/mg [Gieselmann 1984]; 333 µmol/min/mg (urinary enzyme) [Wojcieszyn 1979]; 189 µmol/min/mg [Hayman 1994]; 100 µmol/min/mg [Kaija 1999]; 49 µmol/min/mg (isoenzyme A) [Dissing 1990]; 133.3 µmol/min/mg [Miyazaki 2001]; 92.1 µmol/min/mg (purified recombinant enzyme) [Fagerlund 2006]
Function in Homo sapiens: malfunction (expression of wild type cPAcP by cDNA in cPAcP-null LNCaP C-81 cells results in decreased tyrosine phosphorylation of ErbB-2. Phosphorylation of p52Shc, proliferating cell nuclear antigen expression, and cell growth are decreased in these cells. Decreased cPAcP expression by short hairpin RNA in LNCaP C-33 cells is associated with elevated phosphorylation of ErbB-2. Its downstream p52Shc, ERK1/2, Akt, Src, STAT-3, and STAT-5 are activated, and cell proliferation, proliferating cell nuclear antigen, and cyclin D1 expression are increased) [Chuang 2010]; physiological function (in mice, intrathecal injection of human PAP reduces PIP2 levels in dorsal root ganglionss, inhibits thermosensation through TRPV1, and enduringly reduces thermal hyperalgesia and mechanical allodynia caused by inflammation, nerve injury, and pronociceptive receptor activation. This includes inhibitory effects on lysophosphatidic acid, purinergic (ATP), bradykinin, and protease-activated (thrombin) receptors) [Sowa 2010]
Localisation in Homo sapiens: lysosome (membrane) [Geier 1989, Wang 1976]; lysosome [Gieselmann 1984, Hollander 1971]; light membrane-fraction [Gieselmann 1984]; extracellular [Tanaka 2004]; extracellular (isozyme 5 a is secreted from cells) [Janckila 2005]; intracellular (isozyme 5a) [Janckila 2005]; subcellular distribution analysis [Janckila 2005]; cytoplasm [Partanen 2005]
Source tissue in Homo sapiens: prostate gland (low in fetal tissue, during development activity gradually increases) [Lin 1987]; osteoclastoma cell [Hayman 1989]; prostate gland [Shirai 1970, Wojcieszyn 1979, Hollander 1971, Belfield 1972, Ostrowski 1994, Tanaka 2004]; semen [Shirai 1970, Hollander 1971]; lung (embryonic lung cell line WI-38) [Waheed 1985]; spleen (of humans with hairy cell leukemia) [Ketcham 1985]; fibroblast (normal and mucolipidosis II fibroblasts) [Gieselmann 1984]; placenta [Gieselmann 1984, Dipietro 1971, Miyazaki 2001]; prostate gland (isoenzyme PAP-I and PAP-II) [Lin 1983]; prostate gland (carcinoma prostate, benign prostate hypertrophy, normal prostate) [Lin 1983]; seminal plasma (isoenzyme PAP-II) [Lin 1983]; cell culture [Wang 1976]; HeLa cell [Wang 1976]; urine (female) [Wojcieszyn 1979]; liver [Saini 1978, Hollander 1971]; erythrocyte [Hollander 1971, Dissing 1990]; spleen [Hollander 1971, Partanen 2005]; osteoclast [Hayman 1988, Hayman 1994, Kaija 1999, Janckila 2005, Partanen 2005, Adams 2007]; culture medium (secreted into medium by infected insect cells) [Hayman 1994]; macrophage [Hayman 1994, Partanen 2005, Adams 2007]; seminal plasma (secreted into seminal plasma under androgenic control) [Ostrowski 1994]; seminal plasma [Waheed 2002, White 2009, Luchter-Wasylewska 2016]; serum (two closely related isoforms: 5a and 5b) [Janckila 2002]; osteosarcoma cell [Miyazaki 2001]; cerebrospinal fluid [Tanaka 2004]; seminal plasma (two enzyme activities in seminal plasma) [Tanaka 2004]; serum [Tanaka 2004, Janckila 2005, Garba 2006, Yamada 2008]; urine (low activity) [Tanaka 2004]; bone [Janckila 2005]; dendritic cell (isozyme 5 a, secretion) [Janckila 2005]; macrophage (isozyme 5a, secretion) [Janckila 2005]; adrenal cortex (sinusoidal cells) [Partanen 2005]; adrenal gland (capsular small arteries of the endothelium) [Partanen 2005]; alveolar macrophage [Partanen 2005]; arteriole (interlobular) [Partanen 2005]; decidual cell [Partanen 2005]; endothelial cell [Partanen 2005]; endothelium [Partanen 2005]; intestinal wall [Partanen 2005]; kidney (cortical capillaries, medulla, glomeruli, distribution) [Partanen 2005]; liver (sinusoidal cells) [Partanen 2005]; liver sinusoidal endothelial cell [Partanen 2005]; lung [Partanen 2005]; lymph node [Partanen 2005]; lymphocyte [Partanen 2005]; mesangial cell [Partanen 2005]; tissue distribution of enzyme activity, overview [Partanen 2005]; renal glomerulus [Partanen 2005]; renal outer medulla [Partanen 2005]
Source tissue in Homo sapiens: breast cancer cell [Adams 2007]; dendritic cell [Adams 2007]; MCF-7 cell [Adams 2007]; MDA-MB-435 cell [Adams 2007]; T-47D cell [Adams 2007]; prostate [Vovk 2008, Sharma 2008]; blood [Kawaguchi 2008]; femur [Kawaguchi 2008]; osteoblast (fetal osteoblastic cells hFOB1.19: TRAP activity and the reduced glutathione-dependent microenvironment are modulated during osteoblastic differentiation. During this phase, TRAP activity, as well as alkaline phosphatase and glutathione increases progressively up to the 21st day, decreasing thereafter) [de Souza Malaspina 2008]; prostate gland epithelium [White 2009]
Post-translational modification in Homo sapiens: glycoprotein (approximately 10% of the molecular weight is composed of carbohydrate, including sialic acid, hexosamine and neutral sugar) [Lin 1987]; glycoprotein [Geier 1989, Waheed 1985, Lin 1983, Saini 1978, Hayman 1994, Kawaguchi 2008]; proteolytic modification (the high-molecular weight precursor polypeptide of 69000 Da is rapidly glycosylated and processed to a mature enzyme of 45000-53000 Da) [Waheed 1985]; glycoprotein (high mannose or hybrid-type oligosaccharide chains) [Ketcham 1985]; glycoprotein (each subunit carries one oligosaccharide of the high-mannose/hybride type) [Gieselmann 1984]; glycoprotein (each subunit contains three Asn linked carbohydrate chains which are high mannose, fucosylated and partially sialylated oligosaccharide complexes) [Ostrowski 1994]; glycoprotein (the recombinant extracellular TRACP, isoenzyme 5a, exists of least as seven glycoproteins, differentially sialylated) [Janckila 2002]; glycoprotein (21 glycoforms) [White 2009]
Variants in Homo sapiens: H92A (site-directed mutagenesis, the mutation shifts the pH optimum, and eliminates the polar interactions of His92 with the active site and decreases the activity by 10fold at optimal pH) [Funhoff 2005]; H92N (site-directed mutagenesis, the mutation shifts the pH optimum, and alters interactions of His92 with the active site and increases the activity by 3fold at optimal pH) [Funhoff 2005]; N91A (site-directed mutagenesis) [Funhoff 2005]
Subunits in Homo sapiens: dimer (2 * 50000, SDS-PAGE) [Lin 1987]; monomer (1 * 30000, SDS-PAGE) [Hayman 1989, Hayman 1988]; x * 34000, SDS-PAGE [Ketcham 1985]; dimer (2 * 48000, urinary enzyme, SDS-PAGE) [Gieselmann 1984, Wojcieszyn 1979]; dimer [Lin 1983]; monomer (2 * 55000, isoenzyme PAP-II, SDS-PAGE) [Lin 1983]; dimer (2 * 50000-52000, SDS-PAGE) [Saini 1978]; monomer (1 * 36000, SDS-PAGE) [Hayman 1994]; monomer [Funhoff 2005]; x * 55000, prostatic enzyme, SDS-PAGE [Tanaka 2004]

References:
[Lin 1987] Lin, M.F.; Clinton, G.M. Human prostatic acid phosphatase and its phosphotyrosol phosphatase activity (1987), Adv. Protein Phosphatases, 4, 199-228.
[Geier 1989] Geier, C.; von Figura, K.; Pohlmann, R. Structure of the human lysosomal acid phosphatase gene (1989), Eur. J. Biochem., 183, 611-616.
[Hayman 1989] Hayman, A.R.; Warburton, M.J.; Pringle, J.A.S.; Coles, B.; Chambers, T.J. Purification and characterization of a tartrate-resistant acid phosphatase from human osteoclastomas (1989), Biochem. J., 261, 601-609.
[Shirai 1970] Shirai, Y.; Takenouchi, J.; Yamashita, S.; Wakabayashi, M. Effects of some cations and of fructose on human prostatic acid phosphatase (1970), Enzymologia, 39, 125-128.
[Waheed 1985] Waheed, A.; van Etten, R. Biosynthesis and processing of lysosomal acid phosphatase in cultured human cells (1985), Arch. Biochem. Biophys., 243, 274-283.
[Ketcham 1985] Ketcham, C.M.; Baumbach, G.A.; Bazer, F.W.; Roberts, R.M. The type 5, acid phosphatase from spleen of humans with hairy cell leukemia. Purification, properties, immunological characterization, and comparison with porcine uteroferrin (1985), J. Biol. Chem., 260, 5768-5776.
[Gieselmann 1984] Gieselmann, V.; Hasilik, A.; von Figura, K. Tartrate-inhibitable acid phosphatase. Purification from placenta, characterization and subcellular distribution in fibroblasts (1984), Hoppe-Seyler's Z. Physiol. Chem., 365, 651-660.
[Lin 1983] Lin, M.F.; Lee, C.L.; Li, S.S.L.; Chu, T.M. Purification and characterization of a new human prostatic acid phosphatase isoenzyme (1983), Biochemistry, 22, 1055-1062.
[Wang 1976] Wang, C.C.; Touster, O. Acid phosphatases of HeLa cells: properties and regulation of lysosomal activity by serum (1976), Arch. Biochem. Biophys., 172, 191-201.
[Wojcieszyn 1979] Wojcieszyn, J.W.; Wang, M.C.; Lee, C.L.; Murphy, G.P.; Chu, T.M. Purification and characterization of a human urinary acid phosphatase (1979), J. Appl. Biochem., 1, 223-234.
[Saini 1978] Saini, M.S.; van Etten, R.L. A homogeneous isoenzyme of human liver acid phosphatase (1978), Arch. Biochem. Biophys., 191, 613-624.
[Hollander 1971] Hollander, V.P. Acid phosphatases (1971), The Enzymes, 3rd Ed. (Boyer, P. D. , ed. ), 4, 449-498.
[Belfield 1972] Belfield, A.; Ellis, G.; Goldberg, D.M. Human prostatic acid phosphatase. Studies on the mechanism of catalysis and on the nature of inhibition by purines and pyrimidines (1972), Enzymologia, 42, 91-106.
[Dipietro 1971] Dipietro, D.L. Purification and properties of human placental acid phosphatase III (1971), Biochim. Biophys. Acta, 235, 458-465.
[Hayman 1988] Hayman, A.R.; Warburton, M.J.; Pringle, J.A.S.; Chambers, T.J. Tartrate-resistant acid phosphatase: purification and characterization of the human osteaclastoma enzyme (1988), Biochem. Soc. Trans., 16, 895.
[Hayman 1994] Hayman, A.R.; Cox, T.M. Purple acid phosphatase of the human macrophage and osteoclast. Characterization, molecular properties, and crystallization of the recombinant di-iron-oxo protein secreted by baculovirus-infected insect cells (1994), J. Biol. Chem., 269, 1294-1300.
[Kaija 1999] Kaija, H.; Jia, J.; Lindqvist, Y.; Andersson, G.; Vihko, P. Tartrate-resistant bone acid phosphatase: large-scale production and purification of the recombinant enzyme, characterization, and crystallization (1999), J. Bone Miner. Res., 14, 424-430.
[Ostrowski 1994] Ostrowski, W.S.; Kuciel, R. Human prostatic acid phosphatase: selected properties and practical applications (1994), Clin. Chim. Acta, 226, 121-129.
[Dissing 1990] Dissing, J.; Svensmark, O. Human red cell acid phosphatase: purification and properties of the A, B, and C isozymes (1990), Biochim. Biophys. Acta, 1041, 232-242.
[Waheed 2002] Waheed, A.; Van Etten, R.L. Protection of prostatic acid phosphatase activity in human serum samples by plasmin inhibitors (2002), Clin. Chim. Acta, 320, 127-131.
[Janckila 2002] Janckila, A.J.; Parthasarathy, R.N.; Parthasarathy, L.K.; Seelan, R.S.; Yam, L.T. Stable expression of human tartrate-resistant acid phosphatase isoforms by CHO cells (2002), Clin. Chim. Acta, 326, 113-122.
[Miyazaki 2001] Miyazaki, S.; Igarashi, M.; Nagata, A.; Komoda, T. Characterizations of recombinant human tartrate-resistant acid phosphatase from osteosarcoma: comparison study between recombinant and placental proteins (2001), Methods Find. Exp. Clin. Pharmacol., 23, 433-439.
[Valizadeh 2004] Valizadeh, M.; Schenk, G.; Nash, K.; Oddie, G.W.; Guddat, L.W.; Hume, D.A.; de Jersey, J.; Burke, T.R.; Hamilton, S. Phosphotyrosyl peptides and analogues as substrates and inhibitors of purple acid phosphatases (2004), Arch. Biochem. Biophys., 424, 154-162.
[Fagerlund 2006] Fagerlund, K.M.; Ylipahkala, H.; Tiitinen, S.L.; Janckila, A.J.; Hamilton, S.; Maentausta, O.; Vaananen, H.K.; Halleen, J.M. Effects of proteolysis and reduction on phosphatase and ROS-generating activity of human tartrate-resistant acid phosphatase (2006), Arch. Biochem. Biophys., 449, 1-7.
[Funhoff 2005] Funhoff, E.G.; Wang, Y.; Andersson, G.; Averill, B.A. Substrate positioning by His92 is important in catalysis by purple acid phosphatase (2005), FEBS J., 272, 2968-2977.
[Tanaka 2004] Tanaka, M.; Kishi, Y.; Takanezawa, Y.; Kakehi, Y.; Aoki, J.; Arai, H. Prostatic acid phosphatase degrades lysophosphatidic acid in seminal plasma (2004), FEBS Lett., 571, 197-204.
[Janckila 2005] Janckila, A.J.; Parthasarathy, R.N.; Parthasarathy, L.K.; Seelan, R.S.; Hsueh, Y.C.; Rissanen, J.; Alatalo, S.L.; Halleen, J.M.; Yam, L.T. Properties and expression of human tartrate-resistant acid phosphatase isoform 5a by monocyte-derived cells (2005), J. Leukocyte Biol., 77, 209-218.
[Strater 2005] Strater, N.; Jasper, B.; Scholte, M.; Krebs, B.; Duff, A.P.; Langley, D.B.; Han, R.; Averill, B.A.; Freeman, H.C.; Guss, J.M. Crystal structures of recombinant human purple acid phosphatase with and without an inhibitory conformation of the repression loop (2005), J. Mol. Biol., 351, 233-246.
[Partanen 2005] Partanen, S. Localisation of high acid phosphotyrosine phosphatase activity in afferent arterioles and glomeruli of human kidney (2005), J. Mol. Histol., 36, 225-233.
[Garba 2006] Garba, I.H.; Gatsing, D.; Ubom, G. Elevated total and isoenzyme forms of acid phosphatase in falciparum malaria (2006), C. R. Biol., 329, 75-78.
[Adams 2007] Adams, L.M.; Warburton, M.J.; Hayman, A.R. Human breast cancer cell lines and tissues express tartrate-resistant acid phosphatase (TRAP) (2007), Cell Biol. Int., 31, 191-195.
[Flanagan 2006] Flanagan, J.U.; Cassady, A.I.; Schenk, G.; Guddat, L.W.; Hume, D.A. Identification and molecular modeling of a novel, plant-like, human purple acid phosphatase (2006), Gene, 377, 12-20.
[Vovk 2008] Vovk, A.I.; Mischenko, I.M.; Tanchuk, V.Y.; Kachkovskii, G.A.; Sheiko, S.Y.; Kolodyazhnyi, O.I.; Kukhar, V.P. Stereoselectivity of binding of alpha-(N-benzylamino)benzylphosphonic acids to prostatic acid phosphatase (2008), Bioorg. Med. Chem. Lett., 18, 4620-4623.
[Kawaguchi 2008] Kawaguchi, T.; Nakano, T.; Sasagawa, K.; Ohashi, T.; Miura, T.; Komoda, T. Tartrate-resistant acid phosphatase 5a and 5b contain distinct sugar moieties (2008), Clin. Biochem., 41, 1245-1249.
[Yamada 2008] Yamada, S.; Inaba, M.; Kurajoh, M.; Shidara, K.; Imanishi, Y.; Ishimura, E.; Nishizawa, Y. Utility of serum tartrate-resistant acid phosphatase (TRACP5b) as a bone resorption marker in patients with chronic kidney disease: independence from renal dysfunction (2008), Clin. Endocrinol. (Oxf.), 69, 189-196.
[Sharma 2008] Sharma, S.; Rauk, A.; Juffer, A.H. A DFT study on the formation of a phosphohistidine intermediate in prostatic acid phosphatase (2008), J. Am. Chem. Soc., 130, 9708-9716.
[de Souza Malaspina 2008] de Souza Malaspina, T.S.; dos Santos, C.X.; Campanelli, A.P.; Laurindo, F.R.; Sogayar, M.C.; Granjeiro, J.M. Tartrate-resistant acid phosphatase activity and glutathione levels are modulated during hFOB 1.19 osteoblastic differentiation (2008), J. Mol. Histol., 39, 627-634.
[White 2009] White, K.Y.; Rodemich, L.; Nyalwidhe, J.O.; Comunale, M.A.; Clements, M.A.; Lance, R.S.; Schellhammer, P.F.; Mehta, A.S.; Semmes, O.J.; Drake, R.R. Glycomic characterization of prostate-specific antigen and prostatic acid phosphatase in prostate cancer and benign disease seminal plasma fluids (2009), J. Proteome Res., 8, 620-630.
[Chuang 2010] Chuang, T.D.; Chen, S.J.; Lin, F.F.; Veeramani, S.; Kumar, S.; Batra, S.K.; Tu, Y.; Lin, M.F. Human prostatic acid phosphatase, an authentic tyrosine phosphatase, dephosphorylates ErbB-2 and regulates prostate cancer cell growth (2010), J. Biol. Chem., 285, 23598-23606.
[Sowa 2010] Sowa, N.A.; Street, S.E.; Vihko, P.; Zylka, M.J. Prostatic acid phosphatase reduces thermal sensitivity and chronic pain sensitization by depleting phosphatidylinositol 4,5-bisphosphate (2010), J. Neurosci., 30, 10282-10293.
[Luchter-Wasylewska 2016] Luchter-Wasylewska, E.; Górny, M.; Usachova, T.; Usachov, V. Homotropic allostery of nucleotidase activity of human prostatic acid phosphatase (2016), J. Mol. Catal. B, 128, 73-77 .